# PTHLH
Organism: Homo sapiens
Identifier: P12272
Protein name: Parathyroid hormone-related protein

Regulation collected from pathway and interaction resources:
- CDK2 (Cyclin-dependent kinase 2) inhibits PTHLH [HPRD, HPRD-phos, PhosphoPoint, PhosphoSite, SIGNOR, iPTMnet, phosphoELM; PMID 10373465, 12504010]
- IL6 (Interleukin-6) activates PTHLH [HPRD, SPIKE, Wang; PMID 12000745, 16189514]
- KLK3 (Prostate-specific antigen) activates (majority of sources) or inhibits PTHLH [HPRD, SIGNOR, Wang; PMID 8683730, 8753751]
- CDK1 (Cyclin-dependent kinase 1) inhibits PTHLH [HPRD, PhosphoSite, SIGNOR, iPTMnet, phosphoELM; PMID 10373465]
- Signalling regulators without a cited paper, each inhibits PTHLH: GLI3 [Wang]
- Signalling regulators without a cited paper, each activates PTHLH: IHH, PTCH1, SH3BP2, TGFA, TGFB2, TNF [Wang]
- ETS1 (Protein C-ets-1) induces transcription of PTHLH [ExTRI, NTNU.Curated, RegNetwork, TFactS, TRED, TRRUST, DoRothEA confidence A; PMID 10612419, 11590145, 12628005, 12850290, 15072578, 15889157, 8063775, 8371355, 9030555]
- SMAD3 (SMAD family member 3) induces transcription of PTHLH [ExTRI, NTNU.Curated, RegNetwork, TFactS, TRED, TRRUST, DoRothEA confidence A; PMID 11473361, 11590145, 12628005, 24330518]
- GLI2 (Transcription activator GLI2) induces transcription of PTHLH [ExTRI, GEREDB, NTNU.Curated; PMID 16885353, 19759178, 21868511]
- NFKB1 complex induces transcription of PTHLH [ExTRI, NTNU.Curated, TRRUST; PMID 17390372, 17554373, 8427983]
- NFKB1+NFKB2 complex induces transcription of PTHLH [ExTRI, NTNU.Curated, TRRUST; PMID 17390372, 17554373, 8427983]
- NFKB1+REL complex induces transcription of PTHLH [ExTRI, NTNU.Curated, TRRUST; PMID 17390372, 17554373, 8427983]
- NFKB1+RELA complex induces transcription of PTHLH [ExTRI, NTNU.Curated, TRRUST; PMID 17390372, 17554373, 8427983]
- NFKB1+RELB complex induces transcription of PTHLH [ExTRI, NTNU.Curated, TRRUST; PMID 17390372, 17554373, 8427983]
- NFKB2 complex induces transcription of PTHLH [ExTRI, NTNU.Curated, TRRUST; PMID 17390372, 17554373, 8427983]
- NFKB2+REL complex induces transcription of PTHLH [ExTRI, NTNU.Curated, TRRUST; PMID 17390372, 17554373, 8427983]
- NFKB2+RELA complex induces transcription of PTHLH [ExTRI, NTNU.Curated, TRRUST; PMID 17390372, 17554373, 8427983]
- NFKB2+RELB complex induces transcription of PTHLH [ExTRI, NTNU.Curated, TRRUST; PMID 17390372, 17554373, 8427983]
- REL complex induces transcription of PTHLH [ExTRI, NTNU.Curated, TRRUST; PMID 17390372, 17554373, 8427983]
- RELA complex induces transcription of PTHLH [ExTRI, NTNU.Curated, TRRUST; PMID 17390372, 17554373, 8427983]
- RELA+RELB complex induces transcription of PTHLH [ExTRI, NTNU.Curated, TRRUST; PMID 17390372, 17554373, 8427983]
- RELB complex induces transcription of PTHLH [ExTRI, NTNU.Curated, TRRUST; PMID 17390372, 17554373, 8427983]
- REL+RELA complex induces transcription of PTHLH [ExTRI, NTNU.Curated, TRRUST; PMID 17390372, 17554373, 8427983]
- REL+RELB complex induces transcription of PTHLH [ExTRI, NTNU.Curated, TRRUST; PMID 17390372, 17554373, 8427983]
- SP1 (Transcription factor Sp1) induces transcription of PTHLH [DoRothEA-A, ENCODE-distal, ExTRI, HTRI, HTRIdb, RegNetwork, TFactS, TRED, TRRUST, DoRothEA confidence A; PMID 15889157, 8063775, 9030555]
- VDR (Vitamin D3 receptor) induces transcription of PTHLH [ExTRI, NTNU.Curated; PMID 16243370, 24777663, 9099905]
- CREB1 (Cyclic AMP-responsive element-binding protein 1) induces transcription of PTHLH [ExTRI, NTNU.Curated; PMID 17321669]
- EGR4 (Early growth response protein 4) induces transcription of PTHLH [Pavlidis2021; PMID 25411851]
- ETS2 (Protein C-ets-2) induces transcription of PTHLH [ExTRI, RegNetwork, TFactS, TRED, DoRothEA confidence A; PMID 12628005]
- FOSB+JUN complex induces transcription of PTHLH [ExTRI, GEREDB, NTNU.Curated; PMID 8427983]
- FOSB+JUNB complex induces transcription of PTHLH [ExTRI, GEREDB, NTNU.Curated; PMID 8427983]
- FOSB+JUND complex induces transcription of PTHLH [ExTRI, GEREDB, NTNU.Curated; PMID 8427983]
- FOSL1+JUN complex induces transcription of PTHLH [ExTRI, GEREDB, NTNU.Curated; PMID 8427983]
- FOSL1+JUNB complex induces transcription of PTHLH [ExTRI, GEREDB, NTNU.Curated; PMID 8427983]
- FOSL1+JUND complex induces transcription of PTHLH [ExTRI, GEREDB, NTNU.Curated; PMID 8427983]
- FOSL2+JUN complex induces transcription of PTHLH [ExTRI, GEREDB, NTNU.Curated; PMID 8427983]
- FOSL2+JUNB complex induces transcription of PTHLH [ExTRI, GEREDB, NTNU.Curated; PMID 8427983]
- FOSL2+JUND complex induces transcription of PTHLH [ExTRI, GEREDB, NTNU.Curated; PMID 8427983]
- FOS+JUN complex induces transcription of PTHLH [ExTRI, GEREDB, NTNU.Curated; PMID 8427983]
- FOS+JUNB complex induces transcription of PTHLH [ExTRI, GEREDB, NTNU.Curated; PMID 8427983]
- FOS+JUND complex induces transcription of PTHLH [ExTRI, GEREDB, NTNU.Curated; PMID 8427983]
- GLI1 (Transcription activator GLI1) induces transcription of PTHLH [ExTRI, NTNU.Curated; PMID 12810168]
- JUN complex induces transcription of PTHLH [ExTRI, GEREDB, NTNU.Curated; PMID 8427983]
- JUN (Transcription factor Jun) induces transcription of PTHLH [ExTRI, GEREDB, NTNU.Curated; PMID 8427983]
- JUNB complex induces transcription of PTHLH [ExTRI, GEREDB, NTNU.Curated; PMID 8427983]
- JUNB+JUND complex induces transcription of PTHLH [ExTRI, GEREDB, NTNU.Curated; PMID 8427983]
- JUND complex induces transcription of PTHLH [ExTRI, GEREDB, NTNU.Curated; PMID 8427983]
- JUN+JUNB complex induces transcription of PTHLH [ExTRI, GEREDB, NTNU.Curated; PMID 8427983]
- JUN+JUND complex induces transcription of PTHLH [ExTRI, GEREDB, NTNU.Curated; PMID 8427983]
- NFKB1 (Nuclear factor NF-kappa-B p105 subunit) induces transcription of PTHLH [ENCODE-distal, ExTRI, NTNU.Curated, RegNetwork, TRED, TRRUST, DoRothEA confidence A; PMID 17554373]
- NR3C1 (Glucocorticoid receptor) induces transcription of PTHLH [ExTRI, GEREDB, NTNU.Curated; PMID 9397964]
- REL (Proto-oncogene c-Rel) induces transcription of PTHLH [ExTRI, NTNU.Curated; PMID 17554373]
- RELA (Transcription factor p65) induces transcription of PTHLH [HOCOMOCO, JASPAR, TRRUST, DoRothEA confidence A; PMID 17554373]
- SMAD4 (SMAD family member 4) induces transcription of PTHLH [RegNetwork, TFactS, TRED, DoRothEA confidence A; PMID 11590145]
- SOX5 (Transcription factor SOX-5) induces transcription of PTHLH [ExTRI, GEREDB, NTNU.Curated; PMID 19759178]
- SOX9 (Transcription factor SOX-9) induces transcription of PTHLH [ExTRI, GEREDB, NTNU.Curated; PMID 19759178]
- ZEB1 (Zinc finger E-box-binding homeobox 1) induces transcription of PTHLH [ExTRI, NTNU.Curated; PMID 22632166]
- hsa-miR-33a-5p targets the mRNA of PTHLH [miRTarBase; PMID 23453925]
- Small molecules without a cited paper, each acts on PTHLH: 13342 [CancerDrugsDB]
- Cleavage at Pro21 by KLK3 [SIGNOR; PMID 8753751]
- Cleavage at Ser22 by KLK3 [SIGNOR; PMID 8753751]
- Phosphorylation at Thr108 by CDK1 [HPRD, KEA, PhosphoSite, phosphoELM; PMID 10373465]; CDK2 [HPRD, KEA, PhosphoSite, phosphoELM; PMID 10373465]
- Phosphorylation at Thr121 by CDK1 [SIGNOR; PMID 10373465]; CDK2 [PhosphoSite, SIGNOR; PMID 10373465]
- Binding partners, no direction known: ARRB1 [HPRD, Lit-BM-17, SPIKE; PMID 12220636, 16189514]; KPNB1 [BioGRID, HINT, HPRD, Lit-BM-17, SPIKE; PMID 11401507, 12504010]

Intercellular roles and location: ecm, extracellular, intracellular, ligand, secreted